Reaction: 13,14-epoxy-retinol + H2O = 13,14-dihydroxy-retinol
Mass and charge balanced.
Compounds:
- 13,14-epoxy-retinol (MNXM164058; biggM:CE5932), C20H30O2, charge 0, SMILES CC(=C/C=C/C1(C)OC1CO)/C=C/C1=C(C)CCCC1(C)C
- H2O (WATER; mnx:WATER), H2O, charge 0, SMILES [H]O[H]
- 13,14-dihydroxy-retinol (MNXM165531; biggM:CE5016), C20H32O3, charge 0, SMILES CC1=C(/C=C/C(C)=C/C=C/C(C)(O)C(O)CO)C(C)(C)CCC1

The same reaction in each source database:
- BiGG: 13,14-dihydroxy-retinol = H2O H2O + 13,14-epoxy-retinol
- VMH: Water + 13,14-epoxy-retinol => 13,14-dihydroxy-retinol

Names: RE2452

Source identifiers: BiGG RE2452C, VMH RE2452C
MetaNetX MNXR103679
